Pathway: IMP biosynthesis via de novo pathway
Organism: Pelobacter propionicus (strain DSM 2379 / NBRC 103807 / OttBd1)

Class: Purine metabolism

Sub-pathway: 5-amino-1-(5-phospho-D-ribosyl)imidazole-4-carboxamide from 5-amino-1-(5-phospho-D-ribosyl)imidazole-4-carboxylate
Step 1 of 2: Phosphoribosylaminoimidazole-succinocarboxamide synthase, gene purC (Ppro_3066), UniProt A1ATJ1, EC 6.3.2.6
  5-amino-1-(5-phospho-D-ribosyl)imidazole-4-carboxylate + L-aspartate + ATP = (2S)-2-[5-amino-1-(5-phospho-beta-D-ribosyl)imidazole-4-carboxamido]succinate + ADP + phosphate + 2 H(+) [RHEA:22628]
  Evidence for the pathway: by sequence model

Sub-pathway: 5-formamido-1-(5-phospho-D-ribosyl)imidazole-4-carboxamide from 5-amino-1-(5-phospho-D-ribosyl)imidazole-4-carboxamide (10-formyl THF route)
Step 1 of 1: Bifunctional purine biosynthesis protein PurH, gene purH (Ppro_2592), UniProt A1AS76, EC 2.1.2.3, 3.5.4.10
  (6R)-10-formyltetrahydrofolate + 5-amino-1-(5-phospho-beta-D-ribosyl)imidazole-4-carboxamide = 5-formamido-1-(5-phospho-D-ribosyl)imidazole-4-carboxamide + (6S)-5,6,7,8-tetrahydrofolate [RHEA:22192]
  IMP + H2O = 5-formamido-1-(5-phospho-D-ribosyl)imidazole-4-carboxamide [RHEA:18445]
  Evidence for the pathway: by sequence model

Sub-pathway: IMP from 5-formamido-1-(5-phospho-D-ribosyl)imidazole-4-carboxamide
Step 1 of 1: Bifunctional purine biosynthesis protein PurH, gene purH (Ppro_2592), UniProt A1AS76, EC 2.1.2.3, 3.5.4.10
  (6R)-10-formyltetrahydrofolate + 5-amino-1-(5-phospho-beta-D-ribosyl)imidazole-4-carboxamide = 5-formamido-1-(5-phospho-D-ribosyl)imidazole-4-carboxamide + (6S)-5,6,7,8-tetrahydrofolate [RHEA:22192]
  IMP + H2O = 5-formamido-1-(5-phospho-D-ribosyl)imidazole-4-carboxamide [RHEA:18445]
  Evidence for the pathway: by sequence model

Sub-pathway: N(2)-formyl-N(1)-(5-phospho-D-ribosyl)glycinamide from N(1)-(5-phospho-D-ribosyl)glycinamide (formate route)
Step 1 of 1: Formate-dependent phosphoribosylglycinamide formyltransferase, gene purT (Ppro_1390), UniProt A1ANT6, EC 6.3.1.21
  N(1)-(5-phospho-beta-D-ribosyl)glycinamide + formate + ATP => N(2)-formyl-N(1)-(5-phospho-beta-D-ribosyl)glycinamide + ADP + phosphate + H(+) [RHEA:24829]
  Function: Involved in the de novo purine biosynthesis. Catalyzes the transfer of formate to 5-phospho-ribosyl-glycinamide (GAR), producing 5-phospho-ribosyl-N-formylglycinamide (FGAR). Formate is provided by PurU via hydrolysis of 10-formyl-tetrahydrofolate.
  Evidence for the pathway: by sequence model
